OR13D1 (olfactory receptor, family 13, subfamily D, member 1)
Signalling relations curated in SPIKE. Organism: Homo sapiens.

- Member of: Olfactory receptors-F13 (family)